Curated chemical-gene interactions, Comparative Toxicogenomics Database
Organism: Mus musculus

The compound affects the localization of protein:
- Trpc1, Trpc4 (PMID 32001221)

Interactions in context:
- the compound results in decreased metabolism of and results in decreased secretion of ACHE protein (PMID 23047022)
- ADCYAP1 protein promotes the reaction [the compound affects the localization of TRPC1 protein] (PMID 32001221)
- ADCYAP1 protein promotes the reaction [the compound affects the localization of TRPC4 protein] (PMID 32001221)
- 4-methyl-4'-(3,5-bis(trifluoromethyl)-1H-pyrazol-1-yl)-1,2,3-thiadiazole-5-carboxanilide inhibits the reaction [[the compound co-treated with Calcium] affects the localization of NFATC2 protein] (PMID 24990931)
- [the compound co-treated with Calcium] affects the localization of NFATC2 protein (PMID 24990931)

Effects on cell and tissue processes:
- 4-methyl-4'-(3,5-bis(trifluoromethyl)-1H-pyrazol-1-yl)-1,2,3-thiadiazole-5-carboxanilide inhibits the reaction [[the compound co-treated with Calcium] results in increased positive regulation of calcineurin-NFAT signaling cascade], in Neural Stem Cells, Cells, Cultured (PMID 24990931)
- [the compound co-treated with Calcium] results in increased positive regulation of calcineurin-NFAT signaling cascade, in Neural Stem Cells, Cells, Cultured (PMID 24990931)
- the compound results in increased positive regulation of release of sequestered calcium ion into cytosol, in Neural Stem Cells, Cells, Cultured (PMID 24990931)
- Lanthanum inhibits the reaction [the compound results in increased store-operated calcium entry], in Neural Stem Cells, Cells, Cultured (PMID 24990931)
- the compound results in increased store-operated calcium entry, in Neural Stem Cells, Cells, Cultured (PMID 24990931)
- ORAI1 protein mutant form inhibits the reaction [the compound results in increased store-operated calcium entry], in Neural Stem Cells, Cells, Cultured (PMID 24990931)

Compound: Muscarine (MeSH D009116)
